Tlr13: innate immunity interactions
Curated in InnateDB. Organism: Mus musculus.

Tlr13 interacts with Irf8 (physical association; Tlr13 dna). chromatin immunoprecipitation array, macrophage, ascites, PMID 21731497
Unc93b1 interacts with Tlr13 (physical association). anti tag coimmunoprecipitation, dendritic cell, bone marrow, PMID 19451267
Unc93b1 physically interacts with Tlr13 (physical interaction). anti tag coimmunoprecipitation, macrophage, ascites, PMID 17452530